Chlordiazepoxide hydrochloride and clidinium bromide
KEGG drug D10247

[Properties]
- Component: Chlordiazepoxide hydrochloride, Clidinium bromide

[Efficacy]
- Anti-ulcerative (adjunctive)

[Diseases]
- Peptic ulcer
- Irritable bowel syndrome

[Classification]
- Anatomical Therapeutic Chemical (ATC) classification > A ALIMENTARY TRACT AND METABOLISM > A03 DRUGS FOR FUNCTIONAL GASTROINTESTINAL DISORDERS > A03C ANTISPASMODICS IN COMBINATION WITH PSYCHOLEPTICS > A03CA Synthetic anticholinergic agents in combination with psycholeptics > A03CA02 Clidinium and psycholeptics

[Comment]
- ATC code: A03CA02
- Product: D10247<US>

[Cross-references]
- PubChem: 163312278
